28-norteasterone (cpd39718) in ModelSEED biochemistry

formula C27H46O4, charge 0; SMILES CC(C)C[C@@H](O)[C@H](O)[C@@H](C)[C@H]1CC[C@H]2[C@@H]3CC(=O)[C@H]4C[C@@H](O)CC[C@]4(C)[C@H]3CC[C@]12C; InChIKey LEHNWZXASREXJG-ODJNXLQUSA-N

Synonyms: (22R,23R)-3beta,22,23-trihydroxy-5alpha-cholestan-6-one; (3beta,5alpha,22R,23R)-3,22,23-trihydroxy-cholestan-6-one; 28-norTE

MetaCyc CPD-25283; ChEBI 188988

Formed in:
- 2 O2 + 6-deoxo-28-norteasterone + 2 reduced [NADPH--hemoprotein reductase] <=> 3 H2O + 2 H+ + 28-norteasterone + 2 oxidized [NADPH--hemoprotein reductase] (rxn56858)
- O2 + 6alpha-hydroxy-28-norteasterone + reduced [NADPH--hemoprotein reductase] <=> 2 H2O + H+ + 28-norteasterone + oxidized [NADPH--hemoprotein reductase] (rxn56860)
- O2 + Reduced flavin + 28-norcathasterone <=> H2O + H+ + Flavin + 28-norteasterone (rxn58262)
Consumed in:
- O2 + Reduced flavin + 28-norteasterone <=> 2 H2O + H+ + Flavin + 6-dehydro-28-norteasterone (rxn60566)